DTDP-4-acetamido-4,6-dideoxygalactose biosynthesis in Escherichia coli (strain K12)

Class: Nucleotide-sugar biosynthesis

Member: dTDP-glucose 4,6-dehydratase 2, gene rffG (b3788), UniProt P27830, EC 4.2.1.46
  dTDP-alpha-D-glucose = dTDP-4-dehydro-6-deoxy-alpha-D-glucose + H2O [RHEA:17221] PMID:11380254, PMID:11601973, PMID:7559340
  Cofactors: NAD(+)
  Evidence for the pathway: experimental (PMID:7559340)
Member: Glucose-1-phosphate thymidylyltransferase 2, gene rffH (b3789), UniProt P61887, EC 2.7.7.24
  dTTP + alpha-D-glucose 1-phosphate + H(+) = dTDP-alpha-D-glucose + diphosphate [RHEA:15225] PMID:7559340
  Cofactors: Mg(2+)
  Evidence for the pathway: experimental (PMID:7559340)
